2,4-dinitrocyclohexan-1-one (cpd35371) in ModelSEED biochemistry

formula C6H6N2O5, charge -2, mass 188.14; SMILES O=C1CC[C-]([N+](=O)[O-])C[C-]1[N+](=O)[O-]; InChIKey VRNFFZSCVGHLOO-UHFFFAOYSA-N

MetaCyc CPD-17568

Formed in:
- Reduced-Factor-F420 + 2,4-dinitrophenol hydride sigma-complex <=> H+ + Oxidized-Factor-F420 + 2,4-dinitrocyclohexan-1-one (rxn44605)
Consumed in:
- H2O + 2,4-dinitrocyclohexan-1-one => 4,6-dinitrohexanoate (rxn42524)